3-Methylhistamine (cpd03051) in ModelSEED biochemistry

formula C6H12N3+, charge 1, mass 126.0; SMILES Cn1cnc(CC[NH3+])c1; InChIKey FHQDWPCFSJMNCT-UHFFFAOYSA-O

Synonyms: 1-Methyl-4-(2-aminoethyl)imidazole; 1-Methylhistamine; 1-methyl-1H-imidazole-4-ethanamine; 1-methyl-4-(2-aminoethyl)imidazole; 1-methylhistamine; 2-(1-methyl-1H-imidazol-4-yl)ethanaminium; 4-(1-aminoethyl)-1-methyl-1H-imidazole; N-methyl-histamine

KEGG C05127; MetaCyc N-METHYL-HISTAMINE; ChEBI 58600; BiGG mhista

Formed in:
- S-Adenosyl-L-methionine + Histamine <=> S-Adenosyl-homocysteine + H+ + 3-Methylhistamine (rxn01554, EC 2.1.1.8)
Consumed in:
- H2O + O2 + 3-Methylhistamine => NH3 + H2O2 + Methylimidazoleacetaldehyde (rxn03195, EC 1.4.3.4)